Molecular Mechanisms Underlying Ca2+/Calmodulin-Dependent Protein Kinase Kinase Signal Transduction
Molecular Mechanisms Underlying Ca2+/Calmodulin-Dependent Protein Kinase Kinase Signal Transduction. Hiroshi Tokumitsu, et al. Int J Mol Sci. 2022 Oct;23(19):11025. PMC9570080, F2

CaMKKβ/2 activation mechanism and immunohistochemical localization in the rat brain. (A) Sagittal section of the adult rat brain immunostained with a monoclonal antibody against CaMKKβ/2 (reproduced from Ref. [], with permission from John Wiley and Sons). CA1 and CA3, CA1 and CA3 subregions of Ammon’s horn of the hippocampus; Cb, cerebellar cortex; CP, caudate putamen; Cx, cerebral cortex; DG, dentate gyrus; MO, medulla oblongata; OB, olfactory bulb; Pn, pontine nuclei; SNr, substantia nigra pars reticulata; Th, thalamus; and Tu, olfactory tubercle. Scale bar = 2.5 mm. (B) Proposed model of activation mechanism of CaMKKβ/2. CaMKKβ/2 is constitutively active, exhibiting Ca2+/CaM-independent activity (60–70% of total activity), attributable to the N-terminal regulatory segment (residues 129–151, C) [,]. CaMKKβ/2 exhibits increased autonomous activity, caused, at least in part, by intramolecular autophosphorylation at Thr482, resulting in partial disruption of the autoinhibitory mechanism []. Phosphorylation at multiple sites in CaMKKβ/2 by CDK5 and GSK3 [], activated AMPK [] or PKA [], likely disrupting the N-terminal regulatory function to generate autonomous activity, thereby holding the inactive kinase in the absence of Ca2+/CaM, in agreement with the finding that CaMKKβ/2-AMPK pathway activation requires Ca2+/CaM signaling [,,]. (C) Amino acid sequence alignment of the N-terminal regulatory segment in rat and human CaMKKβ/2. CDK5/GSK3 phosphorylate human CaMKKβ/2 at Ser129, Ser133, and Ser137 []. Activated AMPK and PKA phosphorylate Thr144 in rat CaMKKβ/2 [,]. Modified from Ref. [].
